Organism: Chromohalobacter israelensis (strain ATCC BAA-138 / DSM 3043 / CIP 106854 / NCIMB 13768 / 1H11) (Chromohalobacter salexigens)

Sub-pathway: UDP from UMP (UMPK route)
Step 1 of 1: Uridylate kinase, gene pyrH (Csal_0565), UniProt Q1R031, EC 2.7.4.22
  UMP + ATP = UDP + ADP [RHEA:24400]
  Regulation: Inhibited by UTP.
  Location: Cytoplasm
  Evidence for the pathway: by sequence model

Sub-pathway: CTP from UDP
Step 2 of 2: CTP synthase, gene pyrG (Csal_0617), UniProt Q1QZX9, EC 6.3.4.2
  UTP + L-glutamine + ATP + H2O = CTP + L-glutamate + ADP + phosphate + 2 H(+) [RHEA:26426]
  L-glutamine + H2O = L-glutamate + NH4(+) [RHEA:15889]
  UTP + NH4(+) + ATP = CTP + ADP + phosphate + 2 H(+) [RHEA:16597]
  Regulation: Allosterically activated by GTP, when glutamine is the substrate; GTP has no effect on the reaction when ammonia is the substrate. The allosteric effector GTP functions by stabilizing the protein conformation that binds the tetrahedral intermediate(s) formed during glutamine hydrolysis. Inhibited by the product CTP, via allosteric rather than competitive inhibition.
  Function: Catalyzes the ATP-dependent amination of UTP to CTP with either L-glutamine or ammonia as the source of nitrogen. Regulates intracellular CTP levels through interactions with the four ribonucleotide triphosphates.
  Evidence for the pathway: by sequence model

Pathway: CTP biosynthesis via de novo pathway (pyrimidine metabolism) in Chromohalobacter israelensis (strain ATCC BAA-138 / DSM 3043 / CIP 106854 / NCIMB 13768 / 1H11) (Chromohalobacter salexigens).
